Direct and indirect activation of human natural killer (NK) cells
Putting the natural killer cell in its place. Geraldine M O'Connor, et al. Immunology. 2006 Jan;117(1):1-10. PMC1782192, F2

Direct and indirect activation of human natural killer (NK) cells. NK cells receive activation signals via a variety of direct and indirect mechanisms. A number of events occur in a virally infected cell which affect NK cells. Viral protein is processed by the antigen-processing pathway and viral peptide is presented on the surface of the infected cell in the context of human leucoyte antigen (HLA) class I. The altered peptide presented may result in perturbation of an inhibitory signal through a killer immunoglobulin-like receptor (KIR) to the NK cell, resulting in its activation. KIRs are also sensitive to the loss of HLA class I from the cell surface, a mechanism used by some viruses to escape cytotoxic T lymphocyte (CTL) recognition. Type 1 interferon (IFN) is produced by virally infected cells, and this is a potent cytokine in terms of activating NK cell effector functions such as cytotoxicity. Viral antigen, for example haemagglutinin (HA), expressed at the infected cell surface can directly engage NK cell activatory receptors such as NKp46. Direct recognition of viral pathogen can also occur through sensing of viral replication products, for example double-stranded (ds) RNA, through cell surface Toll-like receptor 3 (TLR3). Viral replication products such as single-stranded (ss) and dsRNA can also indirectly activate NK cells by interaction with appropriate TLRs on accessory cells, with resultant production of NK cell stimulatory cytokines such as interleukin (IL)-12. Some similar mechanisms exist in tumour cell recognition, including down-regulation of HLA class I to escape from CTLs which can then result in NK cell activation. Different mechanisms involved include induction of stress antigens, for example MICA and MICB, which activate NK cell effector functions through NKG2D. NK cells thus receive a number of signals dependent on the immunological challenge, which can be both direct and indirect (see above), and it is the balance of these that culminates in the final NK cell response.

Automatic matches of the figure's words to Homo sapiens gene names (unchecked): HLA-J, HLA-T, TLR3, TLR7
